Organism: Homo sapiens

Complexes listed under this subunit:
1. [this subunit] x2 [PDB; PDB:7vov]

Subunit: FOXL2